MNXR162757: SPMDAT1 2

Reaction: acetyl-CoA + spermine = N(1)-acetylspermidine + CoA
Not balanced or not checked.

The same reaction in each source database:
- BiGG SPMDAT1_2 (SPMDAT1 2): N1-Acetylspermidine + Coenzyme A = Acetyl-CoA + Spermine C10H30N4
